MNXR167391: reaction in the MetaNetX namespace

Reaction: tetradecanoyl-CoA (MNXM1104283) + 1-hexadecanoyl-sn-glycero-3-phosphocholine (MNXM1107742) = 1-hexadecanoyl-2-tetradecanoyl-sn-glycero-3-phosphocholine (MNXM69294) + CoA (MNXM727276)
Mass and charge balanced.
Compounds:
- tetradecanoyl-CoA (MNXM1104283; chebi:57385), C35H58N7O17P3S, charge -4, SMILES CCCCCCCCCCCCCC(=O)SCCNC(=O)CCNC(=O)[C@H](O)C(C)(C)COP(=O)([O-])OP(=O)([O-])OC[C@H]1O[C@@H](N2C=NC3=C2N=CN=C3N)[C@H](O)[C@@H]1OP(=O)([O-])[O-]
- 1-hexadecanoyl-sn-glycero-3-phosphocholine (MNXM1107742; chebi:72998), C24H50NO7P, charge 0, SMILES CCCCCCCCCCCCCCCC(=O)OC[C@@H](O)COP(=O)([O-])OCC[N+](C)(C)C
- 1-hexadecanoyl-2-tetradecanoyl-sn-glycero-3-phosphocholine (MNXM69294; chebi:75304), C38H76NO8P, charge 0, SMILES CCCCCCCCCCCCCCCC(=O)OC[C@H](COP(=O)([O-])OCC[N+](C)(C)C)OC(=O)CCCCCCCCCCCCC
- CoA (MNXM727276; chebi:57287), C21H32N7O16P3S, charge -4, SMILES CC(C)(COP(=O)([O-])OP(=O)([O-])OC[C@H]1O[C@@H](N2C=NC3=C2N=CN=C3N)[C@H](O)[C@@H]1OP(=O)([O-])[O-])[C@@H](O)C(=O)NCCC(=O)NCCS

The same reaction in each source database:
- Rhea 37867: tetradecanoyl-CoA + 1-hexadecanoyl-sn-glycero-3-phosphocholine = 1-hexadecanoyl-2-tetradecanoyl-sn-glycero-3-phosphocholine + CoA
